SynGO synapse annotation of Eif5
Organism: Mus musculus
Type: Gene Ontology causal activity model
Rationale: The protein co-purifies with post-synaptic densities in a purification scheme starting from juvenile mouse hippocampus, and is identified by mass spectrometry. - The protein is listed in Sup.Table S12 tab "other fractions". 19/09/2018 Pim - Protein mentioned on row 2150 of Suppl.Table.12. Experimental description: "juvenile mouse hippocampus"
Gene products: Eif5

Annotated activities:
1. activity of Eif5 [cell fractionation, mass spectrometry: PMID 25211037]
   occurs in: synapse (part of hippocampal formation) [PMID 25211037]